ModelSEED biochemistry: EC 1.13.12

61 reactions.

rxn00112 | rxn00112 | O2 + NH3 + H+ => H2O + Hydroxylamine | EC 1.13.12.-; not balanced as written (CI:-2)
rxn01826 | R02520 | O2 + H+ + Homogentisate => H2O + CO2 + Gentisate aldehyde | EC 1.13.12.-; KEGG R02520
rxn07729 | R07939 | NADPH + O2 + H+ + Caffeine => H2O + NADP + Formaldehyde + Paraxanthine | EC 1.13.12.-, 1.14.13.179, 1.14.14.1; KEGG R07939; MetaCyc RXN-13106; also called caffeine N3-demethylase (NADPH); caffeine:oxygen oxidoreductase (N3-demethylating)
rxn07744 | R07954 | NADH + O2 + H+ + Caffeine => H2O + NAD + Formaldehyde + Paraxanthine | EC 1.13.12.-; KEGG R07954; MetaCyc RXN-11514; also called caffeine N3-demethylase (NADH)
rxn07745 | R07955 | NADH + O2 + H+ + Caffeine => H2O + NAD + Formaldehyde + Theobromine | EC 1.13.12.-, 1.14.13.178; KEGG R07955; MetaCyc RXN-11513; Rhea 36267, 36268, 36269, 36270; also called caffeine N1-demethylase (NADH); caffeine:oxygen oxidoreductase (N1-demethylating)
rxn07746 | R07956 | NADPH + O2 + H+ + Caffeine => H2O + NADP + Formaldehyde + Theobromine | EC 1.13.12.-; KEGG R07956; MetaCyc RXN-11512; Rhea 36271, 36272, 36273, 36274; also called caffeine N1-demethylase (NADPH)
rxn07747 | R07957 | NADH + O2 + H+ + Paraxanthine => H2O + NAD + Formaldehyde + 7-Methylxanthine | EC 1.13.12.-; KEGG R07957; MetaCyc RXN-11517; Rhea 30315, 30316, 30317, 30318; also called paraxanthine N1-demethylase (NADH); paraxanthine:oxygen oxidoreductase (N1-demethylating)
rxn07748 | R07958 | NADPH + O2 + H+ + Paraxanthine => H2O + NADP + Formaldehyde + 7-Methylxanthine | EC 1.13.12.-; KEGG R07958; MetaCyc RXN-13107; Rhea 36283, 36284, 36285, 36286; also called paraxanthine N1-demethylase (NADPH)
rxn07749 | R07959 | NADH + O2 + H+ + Paraxanthine => H2O + NAD + Formaldehyde + 1-Methylxanthine | EC 1.13.12.-; KEGG R07959
rxn07750 | R07960 | NADPH + O2 + H+ + Paraxanthine => H2O + NADP + Formaldehyde + 1-Methylxanthine | EC 1.13.12.-; KEGG R07960
rxn07751 | R07961 | NADH + O2 + H+ + Theobromine => H2O + NAD + Formaldehyde + 7-Methylxanthine | EC 1.13.12.-; KEGG R07961; MetaCyc RXN-11516; Rhea 30319, 30320, 30321, 30322; also called theobromine N3-demethylase (NADH); theobromine:oxygen oxidoreductase (N3-demethylating)
rxn07752 | R07962 | NADPH + O2 + H+ + Theobromine => H2O + NADP + Formaldehyde + 7-Methylxanthine | EC 1.13.12.-; KEGG R07962; MetaCyc RXN-11515; Rhea 36287, 36288, 36289, 36290; also called theobromine N3-demethylase (NADPH)
rxn07753 | R07963 | NADH + O2 + H+ + Theobromine => H2O + NAD + Formaldehyde + 3-Methylxanthine | EC 1.13.12.-; KEGG R07963
rxn07754 | R07964 | NADPH + O2 + H+ + Theobromine => H2O + NADP + Formaldehyde + 3-Methylxanthine | EC 1.13.12.-; KEGG R07964
rxn07757 | R07967 | NADH + O2 + H+ + 3-Methylxanthine => H2O + NAD + Formaldehyde + XAN | EC 1.13.12.-; KEGG R07967; MetaCyc RXN-13109; Rhea 30447, 30448, 30449, 30450; also called 3-methylxanthine demethylase; 3-methylxanthine:oxygen oxidoreductase (N3-demethylating)
rxn07758 | R07968 | NADPH + O2 + H+ + 3-Methylxanthine => H2O + NADP + Formaldehyde + XAN | EC 1.13.12.-; KEGG R07968; Rhea 36291, 36292, 36293, 36294
rxn07759 | R07969 | NADH + O2 + H+ + 1-Methylxanthine => H2O + NAD + Formaldehyde + XAN | EC 1.13.12.-; KEGG R07969; MetaCyc RXN-12485, RXN-13111; also called 1-methylxanthine demethylase; 1-methylxanthine:oxygen oxidoreductase (N1-demethylating)
rxn07760 | R07970 | NADPH + O2 + H+ + 1-Methylxanthine => H2O + NADP + Formaldehyde + XAN | EC 1.13.12.-; KEGG R07970; MetaCyc RXN-12485
rxn07761 | R07971 | NADH + O2 + H+ + Caffeine => H2O + NAD + Formaldehyde + Theophylline | EC 1.13.12.-; KEGG R07971
rxn07762 | R07972 | NADPH + O2 + H+ + Caffeine => H2O + NADP + Formaldehyde + Theophylline | EC 1.13.12.-; KEGG R07972
rxn07763 | R07973 | NADH + O2 + H+ + Theophylline => H2O + NAD + Formaldehyde + 3-Methylxanthine | EC 1.13.12.-; KEGG R07973; MetaCyc RXN-13108; Rhea 36279, 36280, 36281, 36282; also called theophylline N3-demethylase; theophylline:oxygen oxidoreductase (N1-demethylating)
rxn07764 | R07974 | NADPH + O2 + H+ + Theophylline => H2O + NADP + Formaldehyde + 3-Methylxanthine | EC 1.13.12.-; KEGG R07974; Rhea 36275, 36276, 36277, 36278
rxn07765 | R07975 | NADH + O2 + H+ + Theophylline => H2O + NAD + Formaldehyde + 1-Methylxanthine | EC 1.13.12.-; KEGG R07975; MetaCyc RXN-12512, RXN-13110; also called theophylline N1-demethylase; theophylline:oxygen oxidoreductase (N3-demethylating)
rxn07766 | R07976 | NADPH + O2 + H+ + Theophylline => H2O + NADP + Formaldehyde + 1-Methylxanthine | EC 1.13.12.-; KEGG R07976; MetaCyc RXN-12512
rxn16018 | R09156 | Chloroethane => Acetaldehyde | EC 1.13.12.-; KEGG R09156; not balanced as written (MI:Cl:-1/H:-1/O:1)
rxn16096 | R09234 | NADPH + O2 + 4-Methyl-5-nitrocatechol => H2O + NADP + Nitrite + 2-Hydroxy-5-methylquinone | EC 1.13.12.-; KEGG R09234; MetaCyc RXN-8821; Rhea 48012, 48013, 48014, 48015
rxn24714 | RXN-8236.c | 2 O2 + Lycopene => 2 Sulcatone + bixin aldehyde | EC 1.13.12.-; MetaCyc RXN-8236
rxn40533 | unnamed reaction | O2 + MmpE-Product <=> H2O + MupW-Product | EC 1.13.12.-; MetaCyc RXN-19859
rxn48349 | unnamed reaction | O2 + dihydrotoxoflavin => CO2 + 1-[(6E)-5-hydroxy-1-methyl-1,6-dihydro-1,2,4-triazin-6-ylidene]-3-methylurea | EC 1.13.12.M3; MetaCyc RXN-19528
rxn00401 | L-Arginine:oxygen 2-oxidoreductase (decarboxylating) | O2 + L-Arginine => H2O + CO2 + 4-Guanidinobutanamide | EC 1.13.12.1; KEGG R00559; MetaCyc ARGININE-2-MONOOXYGENASE-RXN; Rhea 10548, 10549, 10550, 10551; also called arginine 2-monooxygenase; arginine decarboxy-oxidase; arginine decarboxylase; arginine monooxygenase
rxn30616 | ARGININE-2-MONOOXYGENASE-RXN | O2 + L-Arginine => H2O + CO2 + 4-Guanidinobutanamide | EC 1.13.12.1; KEGG R00559; MetaCyc ARGININE-2-MONOOXYGENASE-RXN; Rhea 10548, 10549, 10550, 10551; also called L-Arginine:oxygen 2-oxidoreductase (decarboxylating); L-arginine:oxygen 2-oxidoreductase (decarboxylating); arginine 2-monooxygenase; arginine decarboxy-oxidase; obsolete duplicate of rxn00401
rxn00312 | L-Lysine:oxygen 2-oxidoreductase (decarboxylating) | O2 + L-Lysine => H2O + CO2 + 5-Aminopentanamide | EC 1.13.12.2; KEGG R00449; MetaCyc LYSINE-2-MONOOXYGENASE-RXN; BiGG LYSMO; Rhea 14601, 14602, 14603, 14604; also called L-lysine-2-monooxygenase; lysine 2-monooxygenase; lysine monooxygenase; lysine oxygenase
rxn00479 | L-tryptophan:oxygen 2-oxidoreductase (decarboxylating) | O2 + L-Tryptophan => H2O + CO2 + Indole-3-acetamide | EC 1.13.12.3; KEGG R00679; MetaCyc TRYPTOPHAN-2-MONOOXYGENASE-RXN; Rhea 16165, 16166, 16167, 16168; also called L-Tryptophan:oxygen 2-oxidoreductase(decarboxylating); tryptophan 2-monooxygenase
rxn00229 | (S)-lactate:oxygen 2-oxidoreductase (decarboxylating) | O2 + L-Lactate => H2O + CO2 + Acetate | EC 1.13.12.4; dG'0 -118.0 +/- 1.1 kcal/mol (Group contribution); KEGG R00319; MetaCyc LACTATE-2-MONOOXYGENASE-RXN, RXN-19631; BiGG LO; Rhea 16513, 16514, 16515, 16516; also called (S)-Lactate:oxygen 2-oxidoreductase(decarboxylating); L-lactate monooxygenase; L-lactate oxidase; L-lactate-2-monooxygenase
rxn06321 | Renilla-luciferin:oxygen 2-oxidoreductase (decarboxylating) | O2 + Renilla luciferin <=> CO2 + Oxidized Renilla luciferin + hn | EC 1.13.12.5; KEGG R03137; MetaCyc RENILLA-LUCIFERIN-2-MONOOXYGENASE-RXN; also called Renilla-luciferin 2-monooxygenase; Renilla-type luciferase; aequorin; luciferase (Renilla luciferin)
rxn44526 | unnamed reaction | O2 + Coelenterazines <=> CO2 + CPD-20235 | EC 1.13.12.5; MetaCyc RENILLA-LUCIFERIN-2-MONOOXYGENASE-RXN
rxn06571 | Cypridina-luciferin:oxygen 2-oxidoreductase(decarboxylating) | O2 + Cypridina luciferin <=> CO2 + Oxidized Cypridina luciferin + hn | EC 1.13.12.6; KEGG R04063; MetaCyc CYPRIDINA-LUCIFERIN-2-MONOOXYGENASE-RXN; also called Cypridina luciferase; Cypridina-luciferin 2-monooxygenase; Cypridina-luciferin:oxygen 2-oxidoreductase (decarboxylating); Cypridina-type luciferase
rxn47085 | unnamed reaction | O2 + Cypridina luciferin <=> CO2 + hn | EC 1.13.12.6; MetaCyc CYPRIDINA-LUCIFERIN-2-MONOOXYGENASE-RXN; not balanced as written (MI:C:-21/H:-28/N:-7/O:-1|CI:-1)
rxn06563 | Photinus-luciferin:oxygen 4-oxidoreductase(decarboxylating,ATP-hydrolysing) | ATP + O2 + Photinus luciferin <=> CO2 + PPi + AMP + H+ + Oxidized Photinus luciferin + hn | EC 1.13.12.7; KEGG R04036; MetaCyc 1.13.12.7-RXN; also called 4-oxidoreductase(decarboxylating,ATP-hydrolysing); Photinus luciferin 4-monooxygenase (adenosine triphosphate-hydrolyzing); Photinus pyralis luciferase; Photinus-luciferin 4-monooxygenase (ATP-hydrolysing)
rxn42254 | unnamed reaction | ATP + O2 + Photinus luciferin <=> CO2 + PPi + AMP + hn | EC 1.13.12.7; MetaCyc 1.13.12.7-RXN; not balanced as written (MI:C:-10/H:-6/N:-2/O:-2/S:-2)
rxn06579 | Watasenia-luciferin:oxygen 2-oxidoreductase (decarboxylating) | O2 + Watasenia luciferin <=> CO2 + Oxidized Watasenia luciferin + hn | EC 1.13.12.8; KEGG R04078; MetaCyc WATASEMIA-LUCIFERIN-2-MONOOXYGENASE-RXN; also called Watasenia-luciferin 2-monooxygenase; Watasenia-type luciferase
rxn43875 | unnamed reaction | H2O + ATP + O2 + Watasenia luciferin <=> CO2 + PPi + AMP + H+ + hn | EC 1.13.12.8; MetaCyc WATASEMIA-LUCIFERIN-2-MONOOXYGENASE-RXN; not balanced as written (MI:C:-25/H:-19/N:-3/O:-9/S:-2|CI:2)
rxn07184 | Oplophorus-luciferin:oxygen 2-oxidoreductase (decarboxylating) | O2 + Oplophorus luciferin <=> CO2 + Oxidized Oplophorus luciferin + hn | EC 1.13.12.13; KEGG R07128; MetaCyc RXN-3361; also called Oplophorus luciferase; Oplophorus-luciferin 2-monooxygenase
rxn43597 | unnamed reaction | O2 + Oplophorus luciferin <=> CO2 + hn | EC 1.13.12.13; MetaCyc RXN-3361; not balanced as written (MI:C:-25/H:-21/N:-3/O:-3)
rxn11737 | chlorophyllide-a,NADPH:oxygen 7(1)-oxidoreductase (hydroxylating) | NADPH + O2 + H+ + Chlorophyllide => H2O + NADP + 7-Hydroxychlorophyllide a | EC 1.13.12.14, 1.14.13.122; KEGG R08203; MetaCyc RXN-7676; also called CAO; chlorophyll-b synthase; chlorophyllide a oxygenase; chlorophyllide-a monooxygenase
rxn11738 | 7(1)-hydroxychlorophyllide-a,NADPH:oxygen 7(1)-oxidoreductase | NADPH + O2 + H+ + 7-Hydroxychlorophyllide a => 2 H2O + NADP + Chlorophyllide b | EC 1.13.12.14, 1.14.13.122; KEGG R08204; MetaCyc RXN-7677; also called 71-hydroxychlorophyllide a monooxygenase; CAO; chlorophyll-b synthase; chlorophyllide a oxygenase
rxn24367 | chlorophyll-b synthase | NADPH + O2 + H+ + Chlorophyllide => H2O + NADP + 7-Hydroxychlorophyllide a | EC 1.13.12.14, 1.14.13.122; KEGG R08203; MetaCyc RXN-7676; also called CAO; chlorophyllide a oxygenase; chlorophyllide-a monooxygenase; chlorophyllide-a,NADPH:oxygen 7(1)-oxidoreductase (hydroxylating); obsolete duplicate of rxn11737
rxn24368 | 71-hydroxychlorophyllide a monooxygenase | NADPH + O2 + H+ + 7-Hydroxychlorophyllide a => 2 H2O + NADP + Chlorophyllide b | EC 1.13.12.14, 1.14.13.122; KEGG R08204; MetaCyc RXN-7677; also called 7(1)-hydroxychlorophyllide-a,NADPH:oxygen 7(1)-oxidoreductase; CAO; chlorophyll-b synthase; chlorophyllide a oxygenase; obsolete duplicate of rxn11738
rxn14282 | 3,4-dihydroxy-L-phenylalanine:oxygen oxidoreductase (deaminating) | O2 + 2 L-Dopa => 2 NH3 + 2 3-(3,4-Dihydroxyphenyl)pyruvate | EC 1.13.12.15; KEGG R08920; MetaCyc RXN-9773; Rhea 25880, 25881, 25882, 25883; also called 3,4-dihydroxy-L-phenylalanine: oxidative deaminase; 3,4-dihydroxyphenylalanine oxidative deaminase; DOPA oxidative deaminase; DOPAODA
rxn14250 | ethylnitronate:oxygen 2-oxidoreductase (nitrite-forming) | O2 + H+ + FMNH2 + Ethylnitronate => H2O + FMN + Acetaldehyde + Nitrite | EC 1.13.12.16; KEGG R00025; MetaCyc 2-NITROPROPANE-DIOXYGENASE-RXN
rxn17393 | nitronate monooxygenase | O2 + Ethylnitronate <=> Acetaldehyde + Nitrite + Unspecified-Degradation-Products | EC 1.13.12.16; MetaCyc 2-NITROPROPANE-DIOXYGENASE-RXN; also called 2-nitropropane dioxygenase (incorrect); NMO; nitronate:oxygen 2-oxidoreductase (nitrite-forming); not balanced as written (CPDFORMERROR)
rxn44386 | unnamed reaction | O2 + 3-aci-Nitropropanoate <=> Nitrite + 3-Oxopropanoate + Unspecified-Degradation-Products | EC 1.13.12.16; MetaCyc RXN-16322; not balanced as written (CPDFORMERROR)
rxn16411 | dichlorochromopyrrolate,NADH:oxygen 2,5-oxidoreductase (dichloroarcyriaflavin A-forming) | 4 NADH + 4 O2 + 6 H+ + 3,4-Bis(7-chloroindol-3-yl)pyrrole-2,5-dicarboxylate => 6 H2O + 4 NAD + 2 CO2 + Dichloroarcyriaflavin A | EC 1.13.12.17; KEGG R09567; MetaCyc RXN-10845; Rhea 27314, 27315, 27316, 27317; also called dichloroarcyriaflavin A synthase
rxn16415 | dinoflagellate-luciferin:oxygen 13-oxidoreductase | O2 + Dinoflagellate luciferin <=> H2O + hn + Oxidized dinoflagellate luciferin | EC 1.13.12.18; KEGG R09571; MetaCyc RXN-12115; also called (dinoflagellate luciferin) luciferase; Gonyaulax luciferase; dinoflagellate luciferase; dinoflagellate-luciferin:oxygen 132-oxidoreductase
rxn16626 | 2-oxoglutarate:oxygen oxidoreductase (decarboxylating, ethylene-forming) | O2 + 2-Oxoglutarate + 2 H+ => H2O + 3 CO2 + Ethylene | EC 1.13.12.19; KEGG R09784; MetaCyc RXN-12538; Rhea 31523, 31524, 31525, 31526; also called 2-oxoglutarate dioxygenase (ethylene-forming); EFE; ethylene-forming enzyme
rxn22001 | norsolorinate anthrone oxidase | O2 + norsolorinate anthrone => H2O + hexanoyl-1,3,6,8-tetrahydroxy-anthraquinone | EC 1.13.12.20; KEGG R10224; MetaCyc RXN-11624; Rhea 35191, 35192, 35193, 35194; also called norsolorinic acid anthrone:oxygen 9-oxidoreductase (norsolorinic acid-forming)
rxn39761 | tetracenomycin-F1:oxygen C5-monooxygenase | O2 + H+ + Tetracenomycin F1 => H2O + Tetracenomycin D3 | EC 1.13.12.21; KEGG R06700; MetaCyc RXN-14695; Rhea 37447, 37448, 37449, 37450; also called ElmH
rxn16168 | 12-deoxynogalonic acid:oxygen 12-oxidoreductase | O2 + H+ + 12-Deoxynogalonic acid => H2O + Nogalonic acid | EC 1.13.12.22; KEGG R09327; MetaCyc RXN-16270; Rhea 45056, 45057, 45058, 45059
rxn04580 | R06759 | O2 + 3-Dimethylallyl-4-hydroxymandelic acid => H2O + CO2 + 3-Dimethylallyl-4-hydroxybenzoate | EC 1.13.12.23; KEGG R06759; MetaCyc RXN-14670; Rhea 52912, 52913, 52914, 52915
rxn07160 | rxn07160 | O2 + 3-Dimethylallyl-4-hydroxymandelic acid => H2O + CO2 + 3-Dimethylallyl-4-hydroxybenzoate | EC 1.13.12.23; KEGG R06759; MetaCyc RXN-14670; Rhea 52912, 52913, 52914, 52915; obsolete duplicate of rxn04580
rxn48151 | unnamed reaction | O2 + 3 Ca2+ + Apoaequorins + Coelenterazines <=> CO2 + Excited-blue-fluorescent-proteins | EC 1.13.12.24; MetaCyc RXN-18879; not balanced as written (CPDFORMERROR)